# C5x-C6a:N1x+*-*+O6a:C1y+O5x-C1c+O6a; N1x-N1a:C5x-*:C7x-C7a
KEGG reaction class RC02272 (atom-type changes at the reaction centre, the different atoms and the matched atoms)

Substrate-product pairs:
3-Carbamoyl-2-phenylpropionic acid / 5-Phenyl-1,3-oxazinane-2,4-dione

Reactions:
5-Phenyl-1,3-oxazinane-2,4-dione + H2O <=> 3-Carbamoyl-2-phenylpropionic acid (R08311)

Pathways:
Drug metabolism - cytochrome P450 (rn00982)
